Caption: Designed metabolic pathway for 1,2-propanediol and 1-propanol production. Key enzymes 1: methylglyoxal synthase (mgsA); 2: methylglyoxal reductase (ydjG); 3, 4: secondary alcohol dehydrogenase (gldA/budC); 5: primary alcohol dehydrogenase (fucO); 6: diol dehydratase (ppdABC/gldABC/dhaB12); 7: primary alcohol dehydrogenase (yqhD).
Paper: Dehydratase mediated 1-propanol production in metabolically engineered Escherichia coli. Rachit Jain, et al. Microb Cell Fact. 2011;10:97-97. PMC3245452, F1
Pathway figure: Designed metabolic pathway for 1,2-propanediol and 1-propanol production
